# protein-N(pi)-phosphohistidine:D-fructose 1-phosphotransferase
KEGG reaction R03232

## Equation
Protein N(pi)-phospho-L-histidine + D-Fructose <=> Protein histidine + D-Fructose 1-phosphate

## Compounds
* D-Fructose (C00095, C6H12O6)
* Protein histidine (C00615, C7H8N4O2R2)
* D-Fructose 1-phosphate (C01094, C6H13O9P)
* Protein N(pi)-phospho-L-histidine (C04261, C7H9N4O5PR2)

## Substrate-product pairs
* D-Fructose / D-Fructose 1-phosphate (RC00017)
* Protein histidine / Protein N(pi)-phospho-L-histidine (RC03206)

## Pathways
* Fructose and mannose metabolism (map00051)
* Metabolic pathways (map01100)
* Microbial metabolism in diverse environments (map01120)

## Enzymes
* protein-Npi-phosphohistidine---D-fructose phosphotransferase (EC 2.7.1.202)

## Orthologs
* fructose PTS system EIIA component (fruB, K02768)
* fructose PTS system EIIB component (fruAb, K02769)
* fructose PTS system EIIBC or EIIC component (fruA, K02770): E. coli fruA
* fructose PTS system EIID component (levG, K02771)
* fructose PTS system EIIA component (levD, K11194)
* fructose PTS system EIIB component (levE, K11195)
* fructose PTS system EIIC component (levF, K11196)

## Cross-references
* RHEA: 49255
